A human gene variant entry

[Variations]
* mutations; OmimVar: 607585

[Networks]
* Double-strand break repair (nt06506)

[Diseases]
* Chronic lymphocytic leukemia (H00005)
* Ataxia telangiectasia (H00064)

The variant described above: ATM mutation
KEGG variant 472v1, Homo sapiens
Type: Loss of function
Gene: ATM  serine-protein kinase ATM isoform a

[References]
* Schon K et al. Genotype, extrapyramidal features, and severity of variant ataxia-telangiectasia. Ann Neurol 85:170-180 (2019) doi:10.1002/ana.25394
* Sandoval N et al. Characterization of ATM gene mutations in 66 ataxia telangiectasia families. Hum Mol Genet 8:69-79 (1999) PMID:9887333
